Organism: Shewanella oneidensis (strain ATCC 700550 / JCM 31522 / CIP 106686 / LMG 19005 / NCIMB 14063 / MR-1)

Sub-pathway: isocitrate from oxaloacetate
Step 1 of 2: 2-methylcitrate synthase, gene prpC (SO_0344), UniProt Q8EJW2, EC 2.3.3.5, 2.3.3.16
  propanoyl-CoA + oxaloacetate + H2O = (2S,3S)-2-methylcitrate + CoA + H(+) [RHEA:23780]
  oxaloacetate + acetyl-CoA + H2O = citrate + CoA + H(+) [RHEA:16845]
  Evidence for the pathway: curator inference

Sub-pathway: succinate from succinyl-CoA (ligase route)
Step 1 of 1: Succinate--CoA ligase [ADP-forming] subunit beta, gene sucC (SO_1932), UniProt Q8EFN8, EC 6.2.1.5
  succinyl-CoA + ADP + phosphate => succinate + ATP + CoA [RHEA:17661]
  succinyl-CoA + GDP + phosphate => GTP + succinate + CoA [RHEA:22120]
  Cofactors: Mg(2+)
  Function: Succinyl-CoA synthetase functions in the citric acid cycle (TCA), coupling the hydrolysis of succinyl-CoA to the synthesis of either ATP or GTP and thus represents the only step of substrate-level phosphorylation in the TCA. The beta subunit provides nucleotide specificity of the enzyme and binds the substrate succinate, while the binding sites for coenzyme A and phosphate are found in the alpha subunit.
  Evidence for the pathway: by sequence model

Pathway: tricarboxylic acid cycle (carbohydrate metabolism) in Shewanella oneidensis (strain ATCC 700550 / JCM 31522 / CIP 106686 / LMG 19005 / NCIMB 14063 / MR-1).
